MNXR111217: reaction in the MetaNetX namespace

Reaction: UDP (MNXM1102130) + G13024 (MNXM13380) = G01977 (MNXM13338) + UDP-N-acetyl-D-galactosamine (MNXM730213)
Not balanced or not checked.
EC numbers: 2.4.1.-

The same reaction in each source database:
- KEGG R07615: UDP-N-acetyl-D-galactosamine + G01977 <=> UDP + G13024
